# Type I restriction enzyme EcoKI R protein (hsdR, b4350, UniProt P08956); also called R.EcoKI

Organism: Escherichia coli K-12 MG1655
EC: 3.1.21.3
Location: Cytoplasmic
General function: Involved in DNA binding
Specific function: The EcoKI enzyme recognizes 5'-AACN(6)GTGC-3'. Subunit R is required for both nuclease and ATPase activities, but not for modification

## Gene Ontology
Function: adenyl nucleotide binding; adenyl ribonucleotide binding; ATP binding; binding; catalytic activity; DNA binding; endonuclease activity; helicase activity; hydrolase activity; hydrolase activity, acting on acid anhydrides; hydrolase activity, acting on acid anhydrides, in phosphorus-containing anhydrides; hydrolase activity, acting on ester bonds; nuclease activity; nucleic acid binding; nucleoside binding; nucleoside-triphosphatase activity; purine nucleoside binding; pyrophosphatase activity
Process: cellular macromolecule metabolic process; DNA metabolic process; DNA modification; macromolecule metabolic process; metabolic process

## References
PMID 9278503, PMID 7610040, PMID 16738553, PMID 3323532, PMID 1650347